MNXR107561: HMR 4702

Reaction: CO2 (MNXM13) + 2,5-dihydroxybenzaldehyde (MNXM4270) + NADP(+) (MNXM5) + H2O (WATER) = homogentisate (MNXM345) + O2 (MNXM735438) + NADPH (MNXM738702)
Not balanced or not checked.
Compounds:
- CO2 (MNXM13; chebi:16526), CO2, charge 0, SMILES O=C=O
- 2,5-dihydroxybenzaldehyde (MNXM4270; chebi:28508), C7H6O3, charge 0, SMILES O=CC1=CC(O)=CC=C1O
- NADP(+) (MNXM5; chebi:58349), C21H25N7O17P3, charge -3, SMILES NC(=O)C1=CC=C[N+]([C@@H]2O[C@H](COP(=O)([O-])OP(=O)([O-])OC[C@H]3O[C@@H](N4C=NC5=C4N=CN=C5N)[C@H](OP(=O)([O-])[O-])[C@@H]3O)[C@@H](O)[C@H]2O)=C1
- H2O (WATER; mnx:WATER), H2O, charge 0, SMILES [H]O[H]
- homogentisate (MNXM345; chebi:16169), C8H7O4, charge -1, SMILES O=C([O-])CC1=CC(O)=CC=C1O
- O2 (MNXM735438; chebi:15379), O2, charge 0, SMILES O=O
- NADPH (MNXM738702; chebi:57783), C21H26N7O17P3, charge -4, SMILES NC(=O)C1=CN([C@@H]2O[C@H](COP(=O)([O-])OP(=O)([O-])OC[C@H]3O[C@@H](N4C=NC5=C4N=CN=C5N)[C@H](OP(=O)([O-])[O-])[C@@H]3O)[C@@H](O)[C@H]2O)C=CC1
EC numbers: 4.1.1.-

The same reaction in each source database:
- BiGG HMR_4702 (HMR 4702): CO2 CO2 + H2O H2O + Nicotinamide adenine dinucleotide phosphate + Gentisate aldehyde = Nicotinamide adenine dinucleotide phosphate - reduced + O2 O2 + Homogentisate C8H7O4
- KEGG R02518: Homogentisate + Oxygen + NADPH <=> Gentisate aldehyde + CO2 + NADP+ + H+ + H2O
- ModelSEED rxn01824 (R02518): NADPH + O2 + Homogentisate = H2O + NADP + CO2 + Gentisate aldehyde
- VMH HMR_4702: O2 + Nicotinamide adenine dinucleotide phosphate - reduced + homogentisate => Water + Nicotinamide adenine dinucleotide phosphate + Carbon dioxide + Gentisate aldehyde
